Lithium carbonate
KEGG compound C07964

Properties:
* Formula: Li2CO3
* Exact mass: 74.0168
* Mol weight: 73.94

Comment:
* Same as: D00801

Cross-references:
* CAS: 554-13-2
* PubChem: 10165
* ChEBI: 6504
* NIKKAJI: J425A
